MNXR120765: reaction in the MetaNetX namespace

Reaction: C34-phenolphthiodiolone A (MNXM164639) + H(+) (MNXM1) + NADPH (MNXM738702) = C34-phenolphthiotriol A (MNXM164640) + NADP(+) (MNXM5)
Mass and charge balanced.
Compounds:
- C34-phenolphthiodiolone A (MNXM164639; metacycM:CPD-18655), C34H60O4, charge 0, SMILES CCC(=O)[C@@H](C)CCCC[C@@H](O)C[C@H](O)CCCCCCCCCCCCCCCCC1=CC=C(O)C=C1
- H(+) (MNXM1; mnx:PROTON), H, charge 1, SMILES [H+]
- NADPH (MNXM738702; chebi:57783), C21H26N7O17P3, charge -4, SMILES NC(=O)C1=CN([C@@H]2O[C@H](COP(=O)([O-])OP(=O)([O-])OC[C@H]3O[C@@H](N4C=NC5=C4N=CN=C5N)[C@H](OP(=O)([O-])[O-])[C@@H]3O)[C@@H](O)[C@H]2O)C=CC1
- C34-phenolphthiotriol A (MNXM164640; metacycM:CPD-18654), C34H62O4, charge 0, SMILES CC[C@@H](O)[C@@H](C)CCCC[C@@H](O)C[C@H](O)CCCCCCCCCCCCCCCCC1=CC=C(O)C=C1
- NADP(+) (MNXM5; chebi:58349), C21H25N7O17P3, charge -3, SMILES NC(=O)C1=CC=C[N+]([C@@H]2O[C@H](COP(=O)([O-])OP(=O)([O-])OC[C@H]3O[C@@H](N4C=NC5=C4N=CN=C5N)[C@H](OP(=O)([O-])[O-])[C@@H]3O)[C@@H](O)[C@H]2O)=C1
EC numbers: 1.1.1.M11

The same reaction in each source database:
- MetaCyc RXN-17234: C34-phenolphthiotriol A + NADP+ <= C34-phenolphthiodiolone A + NADPH + H+
- ModelSEED rxn40641: NADP + (3R,4S,9R,11R)-27-(4-hydroxyphenyl)-4-methylheptacosane-3,9,11-triol = NADPH + H+ + (4S,9R,11R)-9,11-dihydroxy-27-(4-hydroxyphenyl)-4-methylheptacosan-3-one
